Possible Homo sapiens genes, matched automatically to the figure's text: EGFR, EGF, SMAD3, MTOR, BAX, CTNNB1

Caption: Schematic diagram of the intracellular activity of S100 proteins in signalling pathways involved in CRC. The Wnt signalling pathway is activated after binding Wnt to the Frizzled receptor, resulting in the translocation of β-catenin from the cytoplasm to the nucleus. In the nucleus, β- catenin interacts with TCF/LEF transcription factors. EGF binding to EGFR activates PI3K/AKT/mTOR and ERK signalling pathways. The TGF-β signalling pathway is activated after TGF-β binding to TGF-βR, leading to the formation of a trimeric complex of Smad. This complex is translocated to the nucleus, influencing gene expression related to cancer progression. The activation of these signalling pathways upregulates the expression of genes involved in cell survival, proliferation, differentiation, invasion, and metastasis. The binding of S100 proteins to P53 suppress p53 signalling pathway and pathways related to apoptosis. Abbreviations: AKT, protein kinase B; Bax, Bcl-2-associated protein x; EGFR, epidermal growth factor receptor; ERK, extracellular signalling-related kinase; HER2, human epidermal growth factor receptor 2; MEK, mitogen-activated protein kinase kinase; MMP, matrix metalloproteinase; mTOR, mammalian target of rapamycin; NF-κB, nuclear factor κB; PI3K, phosphatidyl inositol 3 phosphate; RAF, rapidly accelerated fibrosarcoma; RAS, rat sarcoma virus; TCF/LEF, T-cell factor/lymphoid enhancer factor; TGF-β: transforming growth factor-β; TGF-βR: transforming growth factor-β receptor; SMAD, suppressor of mothers against decapentaplegic; Wnt, wingless-related integration site
Paper: Role of S100 family proteins in colorectal cancer (CRC): an overview of their potential function as new biomarkers and therapeutic agents. Hamideh Raeisi, et al. Expert Rev Mol Med. 2025;27(NA). PMC12558634, F2
Pathway figure: Intracellular activity of S100 proteins in signalling pathways involved in CRC
